GPKOW (G patch domain and KOW motifs)
Signalling relations curated in SPIKE. Organism: Homo sapiens.

Interacts with: NINL (Y2H) [PMID 16189514]; DHX16 (IP) [PMID 16713569]